A biochemical reaction

Equation
Formyl-CoA + H2O <=> CoA + Formate

Compounds
H2O (C00001, H2O)
CoA (C00010, C21H36N7O16P3S)
Formate (C00058, CH2O2)
Formyl-CoA (C00798, C22H36N7O17P3S)

Substrate-product pairs
CoA / Formyl-CoA (RC00167)
Formate / Formyl-CoA (RC00320)

Pathways
Glyoxylate and dicarboxylate metabolism (map00630)
Metabolic pathways (map01100)

This reaction is formyl-CoA hydrolase.
KEGG reaction R00521

Enzymes
formyl-CoA hydrolase (EC 3.1.2.10)

Cross-references
RHEA: 19744
